Organism: Bacillus cytotoxicus (strain DSM 22905 / CIP 110041 / 391-98 / NVH 391-98)

Sub-pathway: (R)-pantoate from 3-methyl-2-oxobutanoate
Step 1 of 2: 3-methyl-2-oxobutanoate hydroxymethyltransferase, gene panB (Bcer98_1262), UniProt A7GN76, EC 2.1.2.11
  (6R)-5,10-methylene-5,6,7,8-tetrahydrofolate + 3-methyl-2-oxobutanoate + H2O = 2-dehydropantoate + (6S)-5,6,7,8-tetrahydrofolate [RHEA:11824]
  Cofactors: Mg(2+)
  Location: Cytoplasm
  Evidence for the pathway: by sequence model

Sub-pathway: beta-alanine from L-aspartate
Step 1 of 1: Aspartate 1-decarboxylase, gene panD (Bcer98_1264), UniProt A7GN78, EC 4.1.1.11
  L-aspartate + H(+) = beta-alanine + CO2 [RHEA:19497]
  Cofactors: pyruvate
  Location: Cytoplasm
  Evidence for the pathway: by sequence model

Sub-pathway: (R)-pantothenate from (R)-pantoate and beta-alanine
Step 1 of 1: Pantothenate synthetase, gene panC (Bcer98_1263), UniProt A7GN77, EC 6.3.2.1
  (R)-pantoate + beta-alanine + ATP = (R)-pantothenate + AMP + diphosphate + H(+) [RHEA:10912]
  Location: Cytoplasm
  Evidence for the pathway: by sequence model

Pathway: (R)-pantothenate biosynthesis (cofactor biosynthesis) in Bacillus cytotoxicus (strain DSM 22905 / CIP 110041 / 391-98 / NVH 391-98).
